Creb3l1 (MGI:MGI:1347062)
Organism: Mus musculus
Type: Gene Ontology causal activity model

Annotated activities:
- Creb3l1 has DNA-binding transcription activator activity, RNA polymerase II-specific; input Col1a1; occurs in SO:0001668 [PMID 19767743]
- Creb3l1 has DNA-binding transcription factor activity [PMID 10350641]
- Creb3l1 has chromatin binding; input Col1a1 [PMID 19767743]
- Creb3l1 acts causally upstream of or within regulation of ossification [PMID 19767743]
Other statements:
- Creb3l1 (located in endoplasmic reticulum) [PMID 19767743]
- Creb3l1 (located in nucleus) [PMID 19767743]